Escherichia_coli_MG1655_HMOs (BioModels MODEL2405300001): Streptomycin biosynthesis
Organism: Escherichia coli
3 reactions and 8 genes.
The model assigns no subsystems; reactions are grouped by the KEGG pathway of their KEGG reaction, so a group may be only a fragment of its pathway.

1. Hexokinase (D-glucose:ATP), EC 2.7.1.1, 2.7.1.2
   ATP + D-Glucose => ADP + D-Glucose 6-phosphate + H+  (cytosol)
   Genes: NP_415202.1 or NP_416111.1 or NP_416889.1 or NP_417045.4

2. Phosphoglucomutase, EC 5.4.2.2, 5.4.2.5, 5.4.2.8
   D-Glucose 1-phosphate <=> D-Glucose 6-phosphate  (cytosol)
   Genes: NP_415214.1 or NP_415833.1 or NP_417175.1

3. Inositol 2-dehydrogenase, EC 1.1.1.18
   Myo-Inositol + NAD+ => 2-Inosose + H+ + NADH  (cytosol)
   Genes: NP_415831.1